A biochemical reaction

Equation
ATP + 1-Acylglycerol <=> ADP + 1-Acyl-sn-glycerol 3-phosphate

Compounds
  ATP (C00002, C10H16N5O13P3)
  ADP (C00008, C10H15N5O10P2)
  1-Acyl-sn-glycerol 3-phosphate (C00681, C4H8O7PR)
  1-Acylglycerol (C01885, C4H7O4R)

Substrate-product pairs
  ATP / ADP (RC00002)
  1-Acyl-sn-glycerol 3-phosphate / 1-Acylglycerol (RC00017)

Pathways
  Glycerolipid metabolism (map00561)
  Metabolic pathways (map01100)
  Biosynthesis of secondary metabolites (map01110)

This reaction is ATP:acylglycerol 3-phosphotransferase.
KEGG reaction R02757

Enzymes
  acylglycerol kinase (EC 2.7.1.94)

Orthologs
  acylglycerol kinase (AGK, K09881): human AGK

Comment
  see R02758 (2-acyl type reaction)
